A KEGG ortholog group

Pathways:
Cytoskeleton in muscle cells (map04820)
Protein digestion and absorption (map04974)

Diseases:
Congenital supravalvular aortic stenosis (H00553)
Cutis laxa (H00557)
Williams-Beuren syndrome (H01439)

Name of this ortholog: elastin
KEGG ortholog K14211
Symbol: ELN

Genes in model organisms:
Homo sapiens (human): ELN
Mus musculus (house mouse): Eln
Rattus norvegicus (rat): Eln
Danio rerio (zebrafish): elna

Cross-references:
GO: 0030023

References:
Fazio MJ et al. Cloning of full-length elastin cDNAs from a human skin fibroblast recombinant cDNA library: further elucidation of alternative splicing utilizing exon-specific oligonucleotides. J Invest Dermatol 91:458-64 (1988) PMID:3171221
Palacin M et al. The genetics of heteromeric amino acid transporters. Physiology (Bethesda) 20:112-24 (2005) doi:10.1152/physiol.00051.2004
Mithieux SM and Weiss AS. Elastin. Adv Protein Chem 70:437-61 (2005) doi:10.1016/S0065-3233(05)70013-9
